Lipopolysaccharide biosynthesis in Cyanothece sp. (strain PCC 7425 / ATCC 29141)

Class: Bacterial outer membrane biogenesis

Member: 2-dehydro-3-deoxyphosphooctonate aldolase, gene kdsA (Cyan7425_4199), UniProt B8HXG7, EC 2.5.1.55
  D-arabinose 5-phosphate + phosphoenolpyruvate + H2O = 3-deoxy-alpha-D-manno-2-octulosonate-8-phosphate + phosphate [RHEA:14053]
  Location: Cytoplasm
  Evidence for the pathway: by sequence model
